Curated chemical-gene interactions, Comparative Toxicogenomics Database
Organism: Homo sapiens

The compound results in increased activity of protein:
- CFTR (PMID 14967738)

Compound: Heptanol (MeSH D019850)
